cetilistat
Mus musculus, Comparative Toxicogenomics Database, MeSH C520092

Effects on cell and tissue processes:
- cetilistat inhibits the reaction [Diethylhexyl Phthalate results in increased cellular response to DNA damage stimulus], in Liver (PMID 29777724)
